Ortholog: IclR family transcriptional regulator, blcABC operon repressor
KEGG ortholog K20539
Symbol: blcR

Pathways:
* Quorum sensing (map02024)

Functional classification:
* KEGG Orthology (KO) > Brite Hierarchies > Protein families: genetic information processing > Transcription factors
* Transcription factors > Prokaryotic type > Helix-turn-helix > IclR family

Cross-references:
* COG: COG1414

References:
* Pan Y et al. In vivo analysis of DNA binding and ligand interaction of BlcR, an IclR-type repressor from Agrobacterium tumefaciens. Microbiology 159:814-22 (2013) doi:10.1099/mic.0.065680-0
